# qcrABC

Organism: Bacillus subtilis 168
Source: DBTBS 4.1

Genes
Genes Synonyms Direction Genome position Function COG ID
qcrA petC - 2364589..2365092 COG0723C
qcrB petB - 2363913..2364587 COG1290C
qcrC petD - 2363111..2363878 COG1290C

Operon evidence: Northern blotting (2.0 kb transcript)
Reference: Yu J, et al. (1995)

Promoters

Binding factor Regulation Location Absolute position Binding seq.(cis-element) Experimental evidence
ResD Positive ND ND ND Sun G, et al. (1996): DB HB
SigA Promoter -39:+6 2365155..2365199 TATATTGACCTTGCTGAGAGATTCATATATTATGAGGGTGTCTAG Yu J, et al. (1995): PE HM

Terminator

Terminator sequence Absolute position Position from stop codon Free energy [kcal/mol] Downstream of
CAAAAGCTGACCCGGCGTCAGCTTTTTTATATGGACA
     >>>>>>     <<<<<<
2363048..2363064
47..63
-10.3
qcrC
